tetradecanoyl-AMP (cpd41219) in ModelSEED biochemistry

formula C24H39N5O8P, charge -1; SMILES CCCCCCCCCCCCCC(=O)OP(=O)([O-])OC[C@H]1O[C@@H](n2cnc3c(N)ncnc32)[C@H](O)[C@@H]1O; InChIKey BAGJLYSFNJZQIG-FGSUIDRYSA-M

Synonyms: 5'-O-[(tetradecanoyloxy)phosphinato]adenosine; C14-AMP(1-); myristoyl adenylate(1-); myristoyl-AMP(1-); tetradecanoyl adenylate(1-)

ChEBI 83626

Formed in:
- ATP + H+ + Myristic acid <=> PPi + tetradecanoyl-AMP (rxn51777)
Consumed in:
- ACP + tetradecanoyl-AMP <=> AMP + H+ + Myristoyl-ACP (rxn55757)